Cell Envelope Biosynthesis in Escherichia coli BW2952
Subsystem of iBWG_1329, a genome-scale metabolic model of Escherichia coli BW2952. It holds 135 reactions and 54 genes.

reaction | equation | compartment | EC | gene rule | PMID
3OAR40: 3-oxoacyl-[acyl-carrier-protein] reductase (n-C4:0) | Acetoacetyl-ACP + H+ + Nicotinamide adenine dinucleotide phosphate - reduced ⇌ (3R)-3-Hydroxyacyl-[acyl-carrier protein] + Nicotinamide adenine dinucleotide phosphate | cytosol | 1.1.1.100 | fabG | -
3HAD40: 3-hydroxyacyl-[acyl-carrier-protein] dehydratase (n-C4:0) | (3R)-3-Hydroxyacyl-[acyl-carrier protein] → But-2-enoyl-[acyl-carrier protein] + H2O | cytosol | 4.2.1.58 | BWG_RS04480 or BWG_RS00910 | -
EAR40x: Enoyl-[acyl-carrier-protein] reductase (NADH) (n-C4:0) | But-2-enoyl-[acyl-carrier protein] + H+ + Nicotinamide adenine dinucleotide - reduced → Butyryl-ACP (n-C4:0ACP) + Nicotinamide adenine dinucleotide | cytosol | 2.3.1.- | BWG_RS06195 | -
3OAS60: 3-oxoacyl-[acyl-carrier-protein] synthase (n-C6:0) | Butyryl-ACP (n-C4:0ACP) + H+ + Malonyl-[acyl-carrier protein] → 3-Oxohexanoyl-[acyl-carrier protein] + Acyl carrier protein + CO2 | cytosol | 2.3.1.86 | BWG_RS05240 or BWG_RS11565 | -
3OAR60: 3-oxoacyl-[acyl-carrier-protein] reductase (n-C6:0) | 3-Oxohexanoyl-[acyl-carrier protein] + H+ + Nicotinamide adenine dinucleotide phosphate - reduced ⇌ (R)-3-Hydroxyhexanoyl-[acyl-carrier protein] + Nicotinamide adenine dinucleotide phosphate | cytosol | 2.3.1.86, 2.3.1.-, 2.3.1.85, 1.1.1.100 | fabG | -
3HAD60: 3-hydroxyacyl-[acyl-carrier-protein] dehydratase (n-C6:0) | (R)-3-Hydroxyhexanoyl-[acyl-carrier protein] → H2O + Trans-Hex-2-enoyl-[acyl-carrier protein] | cytosol | 2.3.1.85, 4.2.1.58, 2.3.1.86, 4.2.1.59, 2.3.1.- | BWG_RS04480 or BWG_RS00910 | -
EAR60x: Enoyl-[acyl-carrier-protein] reductase (NADH) (n-C6:0) | H+ + Nicotinamide adenine dinucleotide - reduced + Trans-Hex-2-enoyl-[acyl-carrier protein] → Hexanoyl-ACP (n-C6:0ACP) + Nicotinamide adenine dinucleotide | cytosol | 2.3.1.- | BWG_RS06195 | -
3OAS80: 3-oxoacyl-[acyl-carrier-protein] synthase (n-C8:0) | H+ + Hexanoyl-ACP (n-C6:0ACP) + Malonyl-[acyl-carrier protein] → 3-Oxooctanoyl-[acyl-carrier protein] + Acyl carrier protein + CO2 | cytosol | 2.3.1.86 | BWG_RS11565 or BWG_RS05240 | -
3OAR80: 3-oxoacyl-[acyl-carrier-protein] reductase (n-C8:0) | 3-Oxooctanoyl-[acyl-carrier protein] + H+ + Nicotinamide adenine dinucleotide phosphate - reduced ⇌ (R)-3-Hydroxyoctanoyl-[acyl-carrier protein] + Nicotinamide adenine dinucleotide phosphate | cytosol | 2.3.1.86, 2.3.1.-, 2.3.1.85, 1.1.1.100 | fabG | -
3HAD80: 3-hydroxyacyl-[acyl-carrier-protein] dehydratase (n-C8:0) | (R)-3-Hydroxyoctanoyl-[acyl-carrier protein] → H2O + Trans-Oct-2-enoyl-[acyl-carrier protein] | cytosol | 2.3.1.85, 4.2.1.58, 2.3.1.86, 4.2.1.61, 4.2.1.59, 2.3.1.- | BWG_RS04480 or BWG_RS00910 | -
EAR80x: Enoyl-[acyl-carrier-protein] reductase (NADH) (n-C8:0) | H+ + Nicotinamide adenine dinucleotide - reduced + Trans-Oct-2-enoyl-[acyl-carrier protein] → Nicotinamide adenine dinucleotide + Octanoyl-ACP (n-C8:0ACP) | cytosol | 2.3.1.- | BWG_RS06195 | -
FA80ACPHi: Fatty-acyl-ACP hydrolase | H2O + Octanoyl-ACP (n-C8:0ACP) → Acyl carrier protein + H+ + Octanoate (n-C8:0) | cytosol | 3.1.2.21 | BWG_RS01620 | -
AACPS3: Acyl-[acyl-carrier-protein] synthetase  (n-C16:0) | Acyl carrier protein + ATP + Hexadecanoate (n-C16:0) → AMP + Palmitoyl-ACP (n-C16:0ACP) + Diphosphate | cytosol | 6.2.1.20 | BWG_RS14210 and BWG_RS05235 | -
3OAS180: 3-oxoacyl-[acyl-carrier-protein] synthase (n-C18:0) | H+ + Malonyl-[acyl-carrier protein] + Palmitoyl-ACP (n-C16:0ACP) → 3-Oxooctadecanoyl-[acyl-carrier protein] + Acyl carrier protein + CO2 | cytosol | 2.3.1.41 | BWG_RS05240 or BWG_RS11565 | -
3OAR180: 3-oxoacyl-[acyl-carrier-protein] reductase (n-C18:0) | 3-Oxooctadecanoyl-[acyl-carrier protein] + H+ + Nicotinamide adenine dinucleotide phosphate - reduced ⇌ (R)-3-Hydroxyoctadecanoyl-[acyl-carrier protein] + Nicotinamide adenine dinucleotide phosphate | cytosol | 1.1.1.100 | fabG | -
3HAD180: 3-hydroxyacyl-[acyl-carrier-protein] dehydratase (n-C18:0) | (R)-3-Hydroxyoctadecanoyl-[acyl-carrier protein] → H2O + Trans-octadec-2-enoyl-[acyl-carrier protein] | cytosol | 4.2.1.61, 4.2.1.-, 2.3.1.- | BWG_RS04480 or BWG_RS00910 | -
EAR180x: Enoyl-[acyl-carrier-protein] reductase (NADH) (n-C18:0) | H+ + Nicotinamide adenine dinucleotide - reduced + Trans-octadec-2-enoyl-[acyl-carrier protein] → Nicotinamide adenine dinucleotide + Octadecanoyl-ACP (n-C18:0ACP) | cytosol | 1.3.1.9 | BWG_RS06195 | -
EAR180y: Enoyl-[acyl-carrier-protein] reductase (NADPH) (n-C18:0) | H+ + Nicotinamide adenine dinucleotide phosphate - reduced + Trans-octadec-2-enoyl-[acyl-carrier protein] → Nicotinamide adenine dinucleotide phosphate + Octadecanoyl-ACP (n-C18:0ACP) | cytosol | 1.3.1.10 | BWG_RS06195 | -
AACPS1: Acyl-[acyl-carrier-protein] synthetase (n-C14:0) | Acyl carrier protein + ATP + Tetradecanoate (n-C14:0) → AMP + Myristoyl-ACP (n-C14:0ACP) + Diphosphate | cytosol | 6.2.1.20 | BWG_RS14210 and BWG_RS05235 | -
3OAS160: 3-oxoacyl-[acyl-carrier-protein] synthase (n-C16:0) | H+ + Malonyl-[acyl-carrier protein] + Myristoyl-ACP (n-C14:0ACP) → 3-Oxohexadecanoyl-[acyl-carrier protein] + Acyl carrier protein + CO2 | cytosol | 2.3.1.86 | BWG_RS11565 or BWG_RS05240 | -
3OAR160: 3-oxoacyl-[acyl-carrier-protein] reductase (n-C16:0) | 3-Oxohexadecanoyl-[acyl-carrier protein] + H+ + Nicotinamide adenine dinucleotide phosphate - reduced ⇌ R-3-hydroxypalmitoyl-[acyl-carrier protein] + Nicotinamide adenine dinucleotide phosphate | cytosol | 2.3.1.86, 2.3.1.-, 2.3.1.85, 1.1.1.100 | fabG | -
3HAD160: 3-hydroxyacyl-[acyl-carrier-protein] dehydratase (n-C16:0) | R-3-hydroxypalmitoyl-[acyl-carrier protein] → H2O + Trans-Hexadec-2-enoyl-[acyl-carrier protein] | cytosol | 2.3.1.85, 2.3.1.86, 4.2.1.61, 4.2.1.59, 2.3.1.- | BWG_RS04480 or BWG_RS00910 | -
EAR160x: Enoyl-[acyl-carrier-protein] reductase (NADH) (n-C16:0) | H+ + Nicotinamide adenine dinucleotide - reduced + Trans-Hexadec-2-enoyl-[acyl-carrier protein] → Nicotinamide adenine dinucleotide + Palmitoyl-ACP (n-C16:0ACP) | cytosol | 1.3.1.9 | BWG_RS06195 | -
FA160ACPHi: Fatty-acyl-ACP hydrolase | H2O + Palmitoyl-ACP (n-C16:0ACP) → Acyl carrier protein + H+ + Hexadecanoate (n-C16:0) | cytosol | 3.1.2.14 | BWG_RS01620 | -
AACPS2: Acyl-[acyl-carrier-protein] synthetase  (n-C14:1) | Acyl carrier protein + ATP + Tetradecenoate (n-C14:1) → AMP + Diphosphate + Cis-tetradec-7-enoyl-[acyl-carrier protein] (n-C14:1) | cytosol | 6.2.1.20 | BWG_RS14210 and BWG_RS05235 | -
3OAS161: 3-oxoacyl-[acyl-carrier-protein] synthase (n-C16:1) | H+ + Malonyl-[acyl-carrier protein] + Cis-tetradec-7-enoyl-[acyl-carrier protein] (n-C14:1) → 3-oxo-cis-palm-9-eoyl-[acyl-carrier protein] + Acyl carrier protein + CO2 | cytosol | 2.3.1.41 | BWG_RS11565 | -
3OAR161: 3-oxoacyl-[acyl-carrier-protein] reductase (n-C16:1) | 3-oxo-cis-palm-9-eoyl-[acyl-carrier protein] + H+ + Nicotinamide adenine dinucleotide phosphate - reduced → (R)-3-hydroxy-cis-palm-9-eoyl-[acyl-carrier protein] + Nicotinamide adenine dinucleotide phosphate | cytosol | 1.1.1.100 | fabG | -
3HAD161: 3-hydroxyacyl-[acyl-carrier-protein] dehydratase (n-C16:1) | (R)-3-hydroxy-cis-palm-9-eoyl-[acyl-carrier protein] → H2O + Trans-3-cis-9-palmitoleoyl-[acyl-carrier protein] | cytosol | 4.2.1.61 | BWG_RS00910 or BWG_RS04480 | -
EAR161x: Enoyl-[acyl-carrier-protein] reductase (NADH) (n-C16:1) | H+ + Nicotinamide adenine dinucleotide - reduced + Trans-3-cis-9-palmitoleoyl-[acyl-carrier protein] → Cis-hexadec-9-enoyl-[acyl-carrier protein] (n-C16:1) + Nicotinamide adenine dinucleotide | cytosol | 1.3.1.9 | BWG_RS06195 | -
3OAS181: 3-oxoacyl-[acyl-carrier-protein] synthase (n-C18:1) | H+ + Cis-hexadec-9-enoyl-[acyl-carrier protein] (n-C16:1) + Malonyl-[acyl-carrier protein] → 3-oxo-cis-vacc-11-enoyl-[acyl-carrier protein] + Acyl carrier protein + CO2 | cytosol | 2.3.1.179 | BWG_RS05240 | -
3OAR181: 3-oxoacyl-[acyl-carrier-protein] reductase (n-C18:1) | 3-oxo-cis-vacc-11-enoyl-[acyl-carrier protein] + H+ + Nicotinamide adenine dinucleotide phosphate - reduced → (R)-3-hydroxy-cis-vacc-11-enoyl-[acyl-carrier protein] + Nicotinamide adenine dinucleotide phosphate | cytosol | 1.1.1.100 | fabG | -
3HAD181: 3-hydroxyacyl-[acyl-carrier-protein] dehydratase (n-C18:1) | (R)-3-hydroxy-cis-vacc-11-enoyl-[acyl-carrier protein] → H2O + Trans-3-cis-11-vacceoyl-[acyl-carrier protein] | cytosol | 4.2.1.61 | BWG_RS04480 or BWG_RS00910 | -
EAR181x: Enoyl-[acyl-carrier-protein] reductase (NADH) (n-C18:1) | H+ + Nicotinamide adenine dinucleotide - reduced + Trans-3-cis-11-vacceoyl-[acyl-carrier protein] → Nicotinamide adenine dinucleotide + Cis-octadec-11-enoyl-[acyl-carrier protein] (n-C18:1) | cytosol | 1.3.1.9 | BWG_RS06195 | -
EAR181y: Enoyl-[acyl-carrier-protein] reductase (NADPH) (n-C18:1) | H+ + Nicotinamide adenine dinucleotide phosphate - reduced + Trans-3-cis-11-vacceoyl-[acyl-carrier protein] → Nicotinamide adenine dinucleotide phosphate + Cis-octadec-11-enoyl-[acyl-carrier protein] (n-C18:1) | cytosol | 1.3.1.10 | BWG_RS06195 | -
AACPS4: Acyl-[acyl-carrier-protein] synthetase  (n-C16:1) | Acyl carrier protein + ATP + Hexadecenoate (n-C16:1) → AMP + Cis-hexadec-9-enoyl-[acyl-carrier protein] (n-C16:1) + Diphosphate | cytosol | - | BWG_RS14210 and BWG_RS05235 | -
FA161ACPHi: Fatty-acyl-ACP hydrolase | H2O + Cis-hexadec-9-enoyl-[acyl-carrier protein] (n-C16:1) → Acyl carrier protein + H+ + Hexadecenoate (n-C16:1) | cytosol | 3.1.2.14 | BWG_RS01620 | -
AACPS5: Acyl-[acyl-carrier-protein] synthetase  (n-C18:1) | Acyl carrier protein + ATP + Octadecenoate (n-C18:1) → AMP + Cis-octadec-11-enoyl-[acyl-carrier protein] (n-C18:1) + Diphosphate | cytosol | - | BWG_RS14210 and BWG_RS05235 | -
AACPS6: Acyl-[acyl-carrier-protein] synthetase  (n-C18:0) | Acyl carrier protein + ATP + Octadecanoate (n-C18:0) → AMP + Octadecanoyl-ACP (n-C18:0ACP) + Diphosphate | cytosol | 6.2.1.20 | BWG_RS14210 and BWG_RS05235 | -
AACPS7: Acyl-[acyl-carrier-protein] synthetase  (n-C12:0) | Acyl carrier protein + ATP + Dodecanoate (n-C12:0) → AMP + Dodecanoyl-ACP (n-C12:0ACP) + Diphosphate | cytosol | 6.2.1. | BWG_RS14210 and BWG_RS05235 | -
3OAS140: 3-oxoacyl-[acyl-carrier-protein] synthase (n-C14:0) | Dodecanoyl-ACP (n-C12:0ACP) + H+ + Malonyl-[acyl-carrier protein] → 3-Oxotetradecanoyl-[acyl-carrier protein] + Acyl carrier protein + CO2 | cytosol | 2.3.1.86 | BWG_RS11565 or BWG_RS05240 | -
3OAR140: 3-oxoacyl-[acyl-carrier-protein] reductase (n-C14:0) | 3-Oxotetradecanoyl-[acyl-carrier protein] + H+ + Nicotinamide adenine dinucleotide phosphate - reduced ⇌ (R)-3-Hydroxytetradecanoyl-[acyl-carrier protein] + Nicotinamide adenine dinucleotide phosphate | cytosol | 2.3.1.86, 2.3.1.-, 2.3.1.85, 1.1.1.100 | fabG | -
3HAD140: 3-hydroxyacyl-[acyl-carrier-protein] dehydratase (n-C14:0) | (R)-3-Hydroxytetradecanoyl-[acyl-carrier protein] → H2O + Trans-Tetradec-2-enoyl-[acyl-carrier protein] | cytosol | 2.3.1.85, 2.3.1.86, 4.2.1.61, 4.2.1.59, 2.3.1.- | BWG_RS04480 or BWG_RS00910 | -
EAR140x: Enoyl-[acyl-carrier-protein] reductase (NADH) (n-C14:0) | H+ + Nicotinamide adenine dinucleotide - reduced + Trans-Tetradec-2-enoyl-[acyl-carrier protein] → Myristoyl-ACP (n-C14:0ACP) + Nicotinamide adenine dinucleotide | cytosol | 2.3.1.- | BWG_RS06195 | -
FA140ACPHi: Fatty-acyl-ACP hydrolase | H2O + Myristoyl-ACP (n-C14:0ACP) → Acyl carrier protein + H+ + Tetradecanoate (n-C14:0) | cytosol | 3.1.2.14 | BWG_RS01620 | -
AACPS8: Acyl-[acyl-carrier-protein] synthetase  (n-C10:0) | Acyl carrier protein + ATP + Decanoate (n-C10:0) → AMP + Decanoyl-ACP (n-C10:0ACP) + Diphosphate | cytosol | 6.2.1.20 | BWG_RS14210 and BWG_RS05235 | -
3OAS120: 3-oxoacyl-[acyl-carrier-protein] synthase (n-C12:0) | Decanoyl-ACP (n-C10:0ACP) + H+ + Malonyl-[acyl-carrier protein] → 3-Oxododecanoyl-[acyl-carrier protein] + Acyl carrier protein + CO2 | cytosol | 2.3.1.86 | BWG_RS05240 or BWG_RS11565 | -
3OAR120: 3-oxoacyl-[acyl-carrier-protein] reductase (n-C12:0) | 3-Oxododecanoyl-[acyl-carrier protein] + H+ + Nicotinamide adenine dinucleotide phosphate - reduced ⇌ (R)-3-Hydroxydodecanoyl-[acyl-carrier protein] + Nicotinamide adenine dinucleotide phosphate | cytosol | 2.3.1.86, 2.3.1.-, 2.3.1.85, 1.1.1.100 | fabG | -
3HAD120: 3-hydroxyacyl-[acyl-carrier-protein] dehydratase (n-C12:0) | (R)-3-Hydroxydodecanoyl-[acyl-carrier protein] → H2O + Trans-Dodec-2-enoyl-[acyl-carrier protein] | cytosol | 2.3.1.85, 4.2.1.58, 4.2.1.60, 2.3.1.86, 4.2.1.61, 4.2.1.59, 2.3.1.- | BWG_RS00910 or BWG_RS04480 | -
EAR120x: Enoyl-[acyl-carrier-protein] reductase (NADH) (n-C12:0) | H+ + Nicotinamide adenine dinucleotide - reduced + Trans-Dodec-2-enoyl-[acyl-carrier protein] → Dodecanoyl-ACP (n-C12:0ACP) + Nicotinamide adenine dinucleotide | cytosol | 2.3.1.- | BWG_RS06195 | -
FA120ACPHi: Fatty-acyl-ACP hydrolase | Dodecanoyl-ACP (n-C12:0ACP) + H2O → Acyl carrier protein + Dodecanoate (n-C12:0) + H+ | cytosol | 3.1.2.21 | BWG_RS01620 | -
AACPS9: Acyl-[acyl-carrier-protein] synthetase  (n-C8:0) | Acyl carrier protein + ATP + Octanoate (n-C8:0) → AMP + Octanoyl-ACP (n-C8:0ACP) + Diphosphate | cytosol | 6.2.1. | BWG_RS14210 and BWG_RS05235 | -
3OAS100: 3-oxoacyl-[acyl-carrier-protein] synthase (n-C10:0) | H+ + Malonyl-[acyl-carrier protein] + Octanoyl-ACP (n-C8:0ACP) → 3-Oxodecanoyl-[acyl-carrier protein] + Acyl carrier protein + CO2 | cytosol | 2.3.1.86 | BWG_RS11565 or BWG_RS05240 | -
3OAR100: 3-oxoacyl-[acyl-carrier-protein] reductase (n-C10:0) | 3-Oxodecanoyl-[acyl-carrier protein] + H+ + Nicotinamide adenine dinucleotide phosphate - reduced ⇌ (R)-3-Hydroxydecanoyl-[acyl-carrier protein] + Nicotinamide adenine dinucleotide phosphate | cytosol | 2.3.1.86, 2.3.1.-, 2.3.1.85, 1.1.1.100 | fabG | -
3HAD100: 3-hydroxyacyl-[acyl-carrier-protein] dehydratase (n-C10:0) | (R)-3-Hydroxydecanoyl-[acyl-carrier protein] → H2O + Trans-Dec-2-enoyl-[acyl-carrier protein] | cytosol | 2.3.1.85, 4.2.1.58, 4.2.1.60, 2.3.1.86, 4.2.1.61, 4.2.1.59, 2.3.1.- | BWG_RS04480 or BWG_RS00910 | -
EAR100y: Enoyl-[acyl-carrier-protein] reductase (NADPH) (n-C10:0) | H+ + Nicotinamide adenine dinucleotide phosphate - reduced + Trans-Dec-2-enoyl-[acyl-carrier protein] → Decanoyl-ACP (n-C10:0ACP) + Nicotinamide adenine dinucleotide phosphate | cytosol | 2.3.1.86 | BWG_RS06195 | -
FA100ACPHi: Fatty-acyl-ACP hydrolase | Decanoyl-ACP (n-C10:0ACP) + H2O → Acyl carrier protein + Decanoate (n-C10:0) + H+ | cytosol | 3.1.2.21 | BWG_RS01620 | -
EAR100x: Enoyl-[acyl-carrier-protein] reductase (NADH) (n-C10:0) | H+ + Nicotinamide adenine dinucleotide - reduced + Trans-Dec-2-enoyl-[acyl-carrier protein] → Decanoyl-ACP (n-C10:0ACP) + Nicotinamide adenine dinucleotide | cytosol | 2.3.1.- | BWG_RS06195 | -
T2DECAI: Trans-2-decenoyl-ACP isomerase | Trans-Dec-2-enoyl-[acyl-carrier protein] ⇌ Cis-dec-3-enoyl-[acyl-carrier protein] (n-C10:1) | cytosol | - | BWG_RS04480 | -
3OAS121: 3-oxoacyl-[acyl-carrier-protein] synthase (n-C12:1) | Cis-dec-3-enoyl-[acyl-carrier protein] (n-C10:1) + H+ + Malonyl-[acyl-carrier protein] → 3-oxo-cis-dodec-5-enoyl-[acyl-carrier protein] + Acyl carrier protein + CO2 | cytosol | 2.3.1.41 | BWG_RS11565 | -
3OAR121: 3-oxoacyl-[acyl-carrier-protein] reductase (n-C12:1) | 3-oxo-cis-dodec-5-enoyl-[acyl-carrier protein] + H+ + Nicotinamide adenine dinucleotide phosphate - reduced → (R)-3-hydroxy-cis-dodec-5-enoyl-[acyl-carrier protein] + Nicotinamide adenine dinucleotide phosphate | cytosol | 1.1.1.100 | fabG | -
3HAD121: 3-hydroxyacyl-[acyl-carrier-protein] dehydratase (n-C12:1) | (R)-3-hydroxy-cis-dodec-5-enoyl-[acyl-carrier protein] → H2O + Trans-3-cis-5-dodecenoyl-[acyl-carrier protein] | cytosol | 4.2.1.61 | BWG_RS00910 or BWG_RS04480 | -
EAR121x: Enoyl-[acyl-carrier-protein] reductase (NADH) (n-C12:1) | H+ + Nicotinamide adenine dinucleotide - reduced + Trans-3-cis-5-dodecenoyl-[acyl-carrier protein] → Cis-dodec-5-enoyl-[acyl-carrier protein] (n-C12:1) + Nicotinamide adenine dinucleotide | cytosol | 1.3.1.9 | BWG_RS06195 | -
3OAS141: 3-oxoacyl-[acyl-carrier-protein] synthase (n-C14:1) | Cis-dodec-5-enoyl-[acyl-carrier protein] (n-C12:1) + H+ + Malonyl-[acyl-carrier protein] → 3-oxo-cis-myristol-7-eoyl-[acyl-carrier protein] + Acyl carrier protein + CO2 | cytosol | 2.3.1.41 | BWG_RS11565 | -
3OAR141: 3-oxoacyl-[acyl-carrier-protein] reductase (n-C14:1) | 3-oxo-cis-myristol-7-eoyl-[acyl-carrier protein] + H+ + Nicotinamide adenine dinucleotide phosphate - reduced → (R)-3-hydroxy-cis-myristol-7-eoyl-[acyl-carrier protein] + Nicotinamide adenine dinucleotide phosphate | cytosol | 1.1.1.100 | fabG | -
3HAD141: 3-hydroxyacyl-[acyl-carrier-protein] dehydratase (n-C14:1) | (R)-3-hydroxy-cis-myristol-7-eoyl-[acyl-carrier protein] → H2O + Trans-3-cis-7-myristoleoyl-[acyl-carrier protein] | cytosol | 4.2.1.61 | BWG_RS04480 or BWG_RS00910 | -
EAR141x: Enoyl-[acyl-carrier-protein] reductase (NADH) (n-C14:1) | H+ + Nicotinamide adenine dinucleotide - reduced + Trans-3-cis-7-myristoleoyl-[acyl-carrier protein] → Nicotinamide adenine dinucleotide + Cis-tetradec-7-enoyl-[acyl-carrier protein] (n-C14:1) | cytosol | 1.3.1.9 | BWG_RS06195 | -
FA141ACPHi: Fatty-acyl-ACP hydrolase | H2O + Cis-tetradec-7-enoyl-[acyl-carrier protein] (n-C14:1) → Acyl carrier protein + H+ + Tetradecenoate (n-C14:1) | cytosol | 3.1.2.14 | BWG_RS01620 | -
EAR141y: Enoyl-[acyl-carrier-protein] reductase (NADPH) (n-C14:1) | H+ + Nicotinamide adenine dinucleotide phosphate - reduced + Trans-3-cis-7-myristoleoyl-[acyl-carrier protein] → Nicotinamide adenine dinucleotide phosphate + Cis-tetradec-7-enoyl-[acyl-carrier protein] (n-C14:1) | cytosol | 1.3.1.10 | BWG_RS06195 | -
EAR121y: Enoyl-[acyl-carrier-protein] reductase (NADPH) (n-C12:1) | H+ + Nicotinamide adenine dinucleotide phosphate - reduced + Trans-3-cis-5-dodecenoyl-[acyl-carrier protein] → Cis-dodec-5-enoyl-[acyl-carrier protein] (n-C12:1) + Nicotinamide adenine dinucleotide phosphate | cytosol | 1.3.1.10 | BWG_RS06195 | -
EAR120y: Enoyl-[acyl-carrier-protein] reductase (NADPH) (n-C12:0) | H+ + Nicotinamide adenine dinucleotide phosphate - reduced + Trans-Dodec-2-enoyl-[acyl-carrier protein] → Dodecanoyl-ACP (n-C12:0ACP) + Nicotinamide adenine dinucleotide phosphate | cytosol | 2.3.1.86 | BWG_RS06195 | -
EAR140y: Enoyl-[acyl-carrier-protein] reductase (NADPH) (n-C14:0) | H+ + Nicotinamide adenine dinucleotide phosphate - reduced + Trans-Tetradec-2-enoyl-[acyl-carrier protein] → Myristoyl-ACP (n-C14:0ACP) + Nicotinamide adenine dinucleotide phosphate | cytosol | 2.3.1.86 | BWG_RS06195 | -
EAR161y: Enoyl-[acyl-carrier-protein] reductase (NADPH) (n-C16:1) | H+ + Nicotinamide adenine dinucleotide phosphate - reduced + Trans-3-cis-9-palmitoleoyl-[acyl-carrier protein] → Cis-hexadec-9-enoyl-[acyl-carrier protein] (n-C16:1) + Nicotinamide adenine dinucleotide phosphate | cytosol | 1.3.1.10 | BWG_RS06195 | -
EAR160y: Enoyl-[acyl-carrier-protein] reductase (NADPH) (n-C16:0) | H+ + Nicotinamide adenine dinucleotide phosphate - reduced + Trans-Hexadec-2-enoyl-[acyl-carrier protein] → Nicotinamide adenine dinucleotide phosphate + Palmitoyl-ACP (n-C16:0ACP) | cytosol | 1.3.1.10 | BWG_RS06195 | -
EAR80y: Enoyl-[acyl-carrier-protein] reductase (NADPH) (n-C8:0) | H+ + Nicotinamide adenine dinucleotide phosphate - reduced + Trans-Oct-2-enoyl-[acyl-carrier protein] → Nicotinamide adenine dinucleotide phosphate + Octanoyl-ACP (n-C8:0ACP) | cytosol | 2.3.1.86 | BWG_RS06195 | -
EAR60y: Enoyl-[acyl-carrier-protein] reductase (NADPH) (n-C6:0) | H+ + Nicotinamide adenine dinucleotide phosphate - reduced + Trans-Hex-2-enoyl-[acyl-carrier protein] → Hexanoyl-ACP (n-C6:0ACP) + Nicotinamide adenine dinucleotide phosphate | cytosol | 2.3.1.86 | BWG_RS06195 | -
EAR40y: Enoyl-[acyl-carrier-protein] reductase (NADPH) (n-C4:0) | But-2-enoyl-[acyl-carrier protein] + H+ + Nicotinamide adenine dinucleotide phosphate - reduced → Butyryl-ACP (n-C4:0ACP) + Nicotinamide adenine dinucleotide phosphate | cytosol | 2.3.1.86 | BWG_RS06195 | -
ALAALAr: D-alanine-D-alanine ligase (reversible) | 2 D-Alanine + ATP ⇌ ADP + D-Alanyl-D-alanine + H+ + Phosphate | cytosol | 6.3.2.4 | BWG_RS01500 or ddl | -
UGMDDS: UDP-N-acetylmuramoyl-L-alanyl-D-glutamyl-meso-2,6-diaminopimeloyl-D-alanyl-D-alanine synthetase | D-Alanyl-D-alanine + ATP + UDP-N-acetylmuramoyl-L-alanyl-D-gamma-glutamyl-meso-2,6-diaminopimelate → ADP + H+ + Phosphate + UDP-N-acetylmuramoyl-L-alanyl-D-glutamyl-meso-2,6-diaminopimeloyl-D-alanyl-D-alanine | cytosol | 6.3.2.10 | BWG_RS00440 | -
PAPPT3: Phospho-N-acetylmuramoyl-pentapeptide-transferase (meso-2,6-diaminopimelate) | Undecaprenyl phosphate + UDP-N-acetylmuramoyl-L-alanyl-D-glutamyl-meso-2,6-diaminopimeloyl-D-alanyl-D-alanine → Undecaprenyl-diphospho-N-acetylmuramoyl-L-alanyl-D-glutamyl-meso-2,6-diaminopimeloyl-D-alanyl-D-alanine + UMP | cytosol | 2.7.8.13 | BWG_RS00445 | -
UAGPT3: UDP-N-acetylglucosamine-N-acetylmuramyl-(pentapeptide)pyrophosphoryl-undecaprenol N-acetylglucosamine transferase | UDP-N-acetyl-D-glucosamine + Undecaprenyl-diphospho-N-acetylmuramoyl-L-alanyl-D-glutamyl-meso-2,6-diaminopimeloyl-D-alanyl-D-alanine → H+ + Undecaprenyl-diphospho-N-acetylmuramoyl-(N-acetylglucosamine)-L-ala-D-glu-meso-2,6-diaminopimeloyl-D-ala-D-ala + UDP | cytosol | 2.4.1.227 | BWG_RS00460 | -
FACOAL160t2pp: Fatty-acid-CoA ligase (hexadecanoate transport via vectoral Co-A coupling) | ATP [cytosol] + Coenzyme A [cytosol] + H+ [periplasm] + Hexadecanoate (n-C16:0) [periplasm] → AMP [cytosol] + H+ [cytosol] + Palmitoyl-CoA (n-C16:0CoA) [cytosol] + Diphosphate [cytosol] | several | - | BWG_RS08360 or BWG_RS08905 | -
FACOAE160: Fatty-acid-CoA thioesterase (hexadecanoate) | H2O + Palmitoyl-CoA (n-C16:0CoA) → Coenzyme A + H+ + Hexadecanoate (n-C16:0) | cytosol | 3.1.2.22, 3.1.2.2 | BWG_RS01870 | -
FACOAL161t2pp: Fatty-acid-CoA ligase (hexadecenoate transport via vectoral Co-A coupling) | ATP [cytosol] + Coenzyme A [cytosol] + H+ [periplasm] + Hexadecenoate (n-C16:1) [periplasm] → AMP [cytosol] + H+ [cytosol] + Hexadecenoyl-CoA (n-C16:1CoA) [cytosol] + Diphosphate [cytosol] | several | - | BWG_RS08905 or BWG_RS08360 | -
FACOAE161: Fatty-acid-CoA thioesterase (hexadecenoate) | H2O + Hexadecenoyl-CoA (n-C16:1CoA) → Coenzyme A + H+ + Hexadecenoate (n-C16:1) | cytosol | - | BWG_RS01870 | -
FACOAL180t2pp: Fatty-acid-CoA ligase (octadecanoate transport via vectoral Co-A coupling) | ATP [cytosol] + Coenzyme A [cytosol] + H+ [periplasm] + Octadecanoate (n-C18:0) [periplasm] → AMP [cytosol] + H+ [cytosol] + Diphosphate [cytosol] + Stearoyl-CoA (n-C18:0CoA) [cytosol] | several | - | BWG_RS08360 or BWG_RS08905 | -
FACOAE180: Fatty-acid-CoA thioesterase (octadecanoate) | H2O + Stearoyl-CoA (n-C18:0CoA) → Coenzyme A + H+ + Octadecanoate (n-C18:0) | cytosol | 3.1.2.2 | BWG_RS01870 | -
FACOAL181t2pp: Fatty-acid-CoA ligase (octadecenoate transport via vectoral Co-A coupling) | ATP [cytosol] + Coenzyme A [cytosol] + H+ [periplasm] + Octadecenoate (n-C18:1) [periplasm] → AMP [cytosol] + H+ [cytosol] + Octadecenoyl-CoA (n-C18:1CoA) [cytosol] + Diphosphate [cytosol] | several | - | BWG_RS08905 or BWG_RS08360 | -
FACOAE181: Fatty-acid-CoA thioesterase (octadecenoate) | H2O + Octadecenoyl-CoA (n-C18:1CoA) → Coenzyme A + H+ + Octadecenoate (n-C18:1) | cytosol | - | BWG_RS01870 | -
FACOAL60t2pp: Fatty-acid-CoA ligase (hexanoate transport via vectoral Co-A coupling) | ATP [cytosol] + Coenzyme A [cytosol] + H+ [periplasm] + Hexanoate (n-C6:0) [periplasm] → AMP [cytosol] + H+ [cytosol] + Hexanoyl-CoA (n-C6:0CoA) [cytosol] + Diphosphate [cytosol] | several | - | BWG_RS08905 or BWG_RS08360 | -
FACOAE60: Fatty-acid-CoA thioesterase (hexanoate) | H2O + Hexanoyl-CoA (n-C6:0CoA) → Coenzyme A + H+ + Hexanoate (n-C6:0) | cytosol | - | BWG_RS01870 | -
FACOAL80t2pp: Fatty-acid-CoA ligase (octanoate transport via vectoral Co-A coupling) | ATP [cytosol] + Coenzyme A [cytosol] + H+ [periplasm] + Octanoate (n-C8:0) [periplasm] → AMP [cytosol] + H+ [cytosol] + Octanoyl-CoA (n-C8:0CoA) [cytosol] + Diphosphate [cytosol] | several | - | BWG_RS08905 or BWG_RS08360 | -
FACOAE80: Fatty-acid-CoA thioesterase (octanoate) | H2O + Octanoyl-CoA (n-C8:0CoA) → Coenzyme A + H+ + Octanoate (n-C8:0) | cytosol | - | BWG_RS01870 | -
GALUi: UTP-glucose-1-phosphate uridylyltransferase (irreversible) | D-Glucose 1-phosphate + H+ + UTP → Diphosphate + UDPglucose | cytosol | 2.7.7.9, 2.7.7.64 | BWG_RS05885 | -
UDPGD: UDPglucose 6-dehydrogenase | H2O + 2 Nicotinamide adenine dinucleotide + UDPglucose → 3 H+ + 2 Nicotinamide adenine dinucleotide - reduced + UDP-D-glucuronate | cytosol | 1.1.1.22 | BWG_RS10060 | -
G1PACT: Glucosamine-1-phosphate N-acetyltransferase | Acetyl-CoA + D-Glucosamine 1-phosphate → N-Acetyl-D-glucosamine 1-phosphate + Coenzyme A + H+ | cytosol | 2.3.1.4, 2.3.1.157 | BWG_RS18855 | -
UAGDP: UDP-N-acetylglucosamine diphosphorylase | N-Acetyl-D-glucosamine 1-phosphate + H+ + UTP → Diphosphate + UDP-N-acetyl-D-glucosamine | cytosol | 2.7.7.23 | BWG_RS18855 | -
ACGAMT: UDP-N-acetylglucosamine:undecaprenylphosphate N-acetylglucosamine -1-phosphate transferase | UDP-N-acetyl-D-glucosamine + Undecaprenyl phosphate → UMP + Undecaprenyl diphospho N-acetyl-glucosamine | cytosol | - | BWG_RS19130 | -
ACMAMUT: UDP-N-acetyl-D-mannosaminuronic acid transferase | UDP-N-acetyl-D-mannosaminouronate + Undecaprenyl diphospho N-acetyl-glucosamine → H+ + UDP + Undecaprenyl-diphospho-N-acetylglucosamine-N-acetylmannosaminuronate | cytosol | 2.4.1.180 | BWG_RS19185 | -
AADDGT: DTDP-N-4-acetamido-4,6-dideoxy-D-galactose transferase | DTDP-4-acetamido-4,6-dideoxy-D-galactose + Undecaprenyl-diphospho-N-acetylglucosamine-N-acetylmannosaminuronate → DTDP + H+ + Undecaprenyl-diphospho N-acetylglucosamine-N-acetylmannosaminuronate-N-acetamido-4,6-dideoxy-D-galactose | cytosol | 2.4.1.325 | BWG_RS19175 | -
UAG2E: UDP-N-acetylglucosamine 2-epimerase | UDP-N-acetyl-D-glucosamine ⇌ UDP-N-acetyl-D-mannosamine | cytosol | 5.1.3.14 | BWG_RS19140 | -
UACMAMO: UDP-N-acetyl-D-mannosamine oxidoreductase | H2O + 2 Nicotinamide adenine dinucleotide + UDP-N-acetyl-D-mannosamine → 3 H+ + 2 Nicotinamide adenine dinucleotide - reduced + UDP-N-acetyl-D-mannosaminouronate | cytosol | 1.1.1.336 | wecC | -
UAGCVT: UDP-N-acetylglucosamine 1-carboxyvinyltransferase | Phosphoenolpyruvate + UDP-N-acetyl-D-glucosamine → Phosphate + UDP-N-acetyl-3-O-(1-carboxyvinyl)-D-glucosamine | cytosol | 2.5.1.7 | BWG_RS15985 | -
UAPGR: UDP-N-acetylenolpyruvoylglucosamine reductase | H+ + Nicotinamide adenine dinucleotide phosphate - reduced + UDP-N-acetyl-3-O-(1-carboxyvinyl)-D-glucosamine → Nicotinamide adenine dinucleotide phosphate + UDP-N-acetylmuramate | cytosol | 1.3.1.98 | BWG_RS20095 | -
UAMAS: UDP-N-acetylmuramoyl-L-alanine synthetase | L-Alanine + ATP + UDP-N-acetylmuramate → ADP + H+ + Phosphate + UDP-N-acetylmuramoyl-L-alanine | cytosol | 6.3.2.8 | BWG_RS00465 | -
UAMAGS: UDP-N-acetylmuramoyl-L-alanyl-D-glutamate synthetase | ATP + D-Glutamate + UDP-N-acetylmuramoyl-L-alanine → ADP + H+ + Phosphate + UDP-N-acetylmuramoyl-L-alanyl-D-glutamate | cytosol | 6.3.2.9 | murD | -
UAAGDS: UDP-N-acetylmuramoyl-L-alanyl-D-glutamyl-meso-2,6-diaminopimelate synthetase | Meso-2,6-Diaminoheptanedioate + ATP + UDP-N-acetylmuramoyl-L-alanyl-D-glutamate → ADP + H+ + Phosphate + UDP-N-acetylmuramoyl-L-alanyl-D-gamma-glutamyl-meso-2,6-diaminopimelate | cytosol | 6.3.2.13 | BWG_RS00435 | -
G1PTT: Glucose-1-phosphate thymidylyltransferase | DTTP + D-Glucose 1-phosphate + H+ → DTDPglucose + Diphosphate | cytosol | 2.7.7.24 | BWG_RS10115 or BWG_RS19155 | -
TDPGDH: DTDPglucose 4,6-dehydratase | DTDPglucose → DTDP-4-dehydro-6-deoxy-D-glucose + H2O | cytosol | 4.2.1.46 | BWG_RS19150 or BWG_RS10125 | -
TDPAGTA: DTDP-4-amino-4,6-dideoxy-D-glucose transaminase | DTDP-4-dehydro-6-deoxy-D-glucose + L-Glutamate → 2-Oxoglutarate + DTDP-4-amino-4,6-dideoxy-D-galactose | cytosol | 2.6.1.59 | BWG_RS19165 | -
TDPADGAT: DTDP-4-amino-4,6-dideoxy-D-glucose acetyltransferase | Acetyl-CoA + DTDP-4-amino-4,6-dideoxy-D-galactose → Coenzyme A + DTDP-4-acetamido-4,6-dideoxy-D-galactose + H+ | cytosol | 2.3.1.210 | BWG_RS19160 | -
TDPDRE: DTDP-4-dehydrorhamnose 3,5-epimerase | DTDP-4-dehydro-6-deoxy-D-glucose → DTDP-4-dehydro-6-deoxy-L-mannose | cytosol | 5.1.3.13 | BWG_RS10110 | -
TDPDRR: DTDP-4-dehydrorhamnose reductase | DTDP-4-dehydro-6-deoxy-L-mannose + H+ + Nicotinamide adenine dinucleotide phosphate - reduced → DTDP-L-rhamnose + Nicotinamide adenine dinucleotide phosphate | cytosol | 1.1.1.133 | BWG_RS10120 | -
GF6PTA: Glutamine-fructose-6-phosphate transaminase | D-Fructose 6-phosphate + L-Glutamine → D-Glucosamine 6-phosphate + L-Glutamate | cytosol | 2.6.1.16 | BWG_RS18850 | -
PGAMT: Phosphoglucosamine mutase | D-Glucosamine 1-phosphate ⇌ D-Glucosamine 6-phosphate | cytosol | 5.4.2.10 | BWG_RS15920 | -
GLUR: Glutamate racemase | D-Glutamate ⇌ L-Glutamate | cytosol | 5.1.1.3 | BWG_RS20075 | -
ETHAAL: Ethanolamine ammonia-lyase | Ethanolamine → Acetaldehyde + Ammonium | cytosol | 4.3.1.7 | BWG_RS12165 and BWG_RS12170 | -
FACOAL100t2pp: Fatty-acid-CoA ligase (decanoate transport via vectoral Co-A coupling) | ATP [cytosol] + Coenzyme A [cytosol] + Decanoate (n-C10:0) [periplasm] + H+ [periplasm] → AMP [cytosol] + Decanoyl-CoA (n-C10:0CoA) [cytosol] + H+ [cytosol] + Diphosphate [cytosol] | several | - | BWG_RS08905 or BWG_RS08360 | -
FACOAE100: Fatty-acid-CoA thioesterase (decanoate) | Decanoyl-CoA (n-C10:0CoA) + H2O → Coenzyme A + Decanoate (n-C10:0) + H+ | cytosol | 3.1.2.2 | BWG_RS01870 | -
FACOAL120t2pp: Fatty-acid-CoA ligase (dodecanoate transport via vectoral Co-A coupling) | ATP [cytosol] + Coenzyme A [cytosol] + Dodecanoate (n-C12:0) [periplasm] + H+ [periplasm] → AMP [cytosol] + Dodecanoyl-CoA (n-C12:0CoA) [cytosol] + H+ [cytosol] + Diphosphate [cytosol] | several | - | BWG_RS08360 or BWG_RS08905 | -
FACOAE120: Fatty-acid-CoA thioesterase (dodecanoate) | Dodecanoyl-CoA (n-C12:0CoA) + H2O → Coenzyme A + Dodecanoate (n-C12:0) + H+ | cytosol | 3.1.2.2 | BWG_RS01870 | -
FACOAL140t2pp: Fatty-acid-CoA ligase (tetradecanoate transport via vectoral Co-A coupling) | ATP [cytosol] + Coenzyme A [cytosol] + H+ [periplasm] + Tetradecanoate (n-C14:0) [periplasm] → AMP [cytosol] + H+ [cytosol] + Diphosphate [cytosol] + Tetradecanoyl-CoA (n-C14:0CoA) [cytosol] | several | - | BWG_RS08360 or BWG_RS08905 | -
FACOAE140: Fatty-acid-CoA thioesterase (tetradecanoate) | H2O + Tetradecanoyl-CoA (n-C14:0CoA) → Coenzyme A + H+ + Tetradecanoate (n-C14:0) | cytosol | 3.1.2.2 | BWG_RS01870 | -
FACOAL141t2pp: Fatty-acid-CoA ligase (tetradecenoate transport via vectoral Co-A coupling) | ATP [cytosol] + Coenzyme A [cytosol] + H+ [periplasm] + Tetradecenoate (n-C14:1) [periplasm] → AMP [cytosol] + H+ [cytosol] + Diphosphate [cytosol] + Tetradecenoyl-CoA (n-C14:1CoA) [cytosol] | several | - | BWG_RS08360 or BWG_RS08905 | -
FACOAE141: Fatty-acid-CoA thioesterase (tetradecenoate) | H2O + Tetradecenoyl-CoA (n-C14:1CoA) → Coenzyme A + H+ + Tetradecenoate (n-C14:1) | cytosol | - | BWG_RS01870 | -
MI1PP: Myo-inositol 1-phosphatase | H2O + 1D-myo-Inositol 1-phosphate → Myo-Inositol + Phosphate | cytosol | 3.1.3.25 | BWG_RS12650 | -
UDPGALM: UDPgalactopyranose mutase | UDPgalactose → UDP-D-galacto-1,4-furanose | cytosol | 5.4.99.9 | BWG_RS10100 | -
UDCPDP: Undecaprenyl-diphosphatase | H2O + Undecaprenyl diphosphate → H+ + Phosphate + Undecaprenyl phosphate | cytosol | - | BWG_RS03900 or BWG_RS06135 or BWG_RS15335 | -
UPLA4NT: Undecaprenyl phosphate 4-amino-4-deoxy L-arabinose synthase | Undecaprenyl phosphate + Uridine 5''-diphospho-{beta}-4-deoxy-4-amino-L-arabinose → Undecaprenyl phosphate-4-amino-4-deoxy-L-arabinose + UDP | cytosol | - | BWG_RS11210 | -
UDCPDPpp: Undecaprenyl-diphosphatase (periplasm) | H2O + Undecaprenyl diphosphate → H+ + Phosphate + Undecaprenyl phosphate | periplasm | - | BWG_RS06135 or BWG_RS15335 or BWG_RS03900 | -
GDMANE: GDP-4-dehydro-6-deoxy-D-mannose epimerase | GDP-4-dehydro-6-deoxy-D-mannose → GDP-4-oxo-L-fucose | cytosol | 5 | BWG_RS10180 | -
GOFUCR: GDP-4-oxo-L-fucose reductase | GDP-4-oxo-L-fucose + H+ + Nicotinamide adenine dinucleotide phosphate - reduced → GDP-L-fucose + Nicotinamide adenine dinucleotide phosphate | cytosol | 1.1.1.271 | BWG_RS10180 | -
GDPMNH: GDP-mannose mannosyl hydrolase | GDP-D-mannose + H2O → GDP + H+ + D-Mannose | cytosol | - | BWG_RS10175 | -
GDPMNP: GDP-mannose phyrophosphatase | GDP-D-mannose + H2O → GMP + 2 H+ + D-Mannose 1-phosphate | cytosol | 3.6.1.-, 3.6.1.21 | BWG_RS12300 | -
MAN1PT2: Mannose-1-phosphate guanylyltransferase (GDP) | GDP + H+ + D-Mannose 1-phosphate → GDP-D-mannose + Phosphate | cytosol | 2.7.7.22 | BWG_RS10165 | -
GMAND: GDP-D-mannose dehydratase | GDP-D-mannose → GDP-4-dehydro-6-deoxy-D-mannose + H2O | cytosol | 4.2.1.47 | BWG_RS10185 | -

Genes: BWG_RS19175, fabG, BWG_RS11565, BWG_RS05240, BWG_RS04480, BWG_RS00910, BWG_RS14210, BWG_RS05235, BWG_RS19130, BWG_RS19185, BWG_RS01500, ddl, BWG_RS06195, BWG_RS08360, BWG_RS08905, BWG_RS05885, BWG_RS18855, BWG_RS10115, BWG_RS19155, BWG_RS10180, BWG_RS10175, BWG_RS12300, BWG_RS18850, BWG_RS10185, BWG_RS20075, BWG_RS12165, BWG_RS12170, BWG_RS01620, BWG_RS01870, BWG_RS10165, BWG_RS12650, BWG_RS15920, BWG_RS00445, BWG_RS10120, BWG_RS19160, BWG_RS19165, BWG_RS10110, BWG_RS19150, BWG_RS10125, murD, BWG_RS00465, BWG_RS11210, BWG_RS00435, wecC, BWG_RS19140, BWG_RS15985, BWG_RS00460, BWG_RS20095, BWG_RS10100, BWG_RS10060, BWG_RS03900, BWG_RS06135, BWG_RS15335, BWG_RS00440